IG;OtherCD300
Organism: Homo sapiens
Source: Surfaceome, subclasses

Members (5):
- CD300A, CD300C, CD300E, CD300LF, CD300LG